ginsenoside C-Y (cpd34103) in ModelSEED biochemistry

formula C41H70O12, charge 0, mass 754.997; SMILES CC(C)=CCC[C@](C)(O[C@@H]1O[C@H](CO[C@@H]2OC[C@H](O)[C@H](O)[C@H]2O)[C@@H](O)[C@H](O)[C@H]1O)[C@H]1CC[C@]2(C)[C@@H]1[C@H](O)C[C@@H]1[C@@]3(C)CC[C@H](O)C(C)(C)[C@@H]3CC[C@]12C; InChIKey YNBYFOIDLBTOMW-QHNUHGIDSA-N

Synonyms: (20S)-ginsenoside C-Y; (beta,12beta)-3,12-dihydroxydammar-24-en-20-yl 6-O-alpha-L-arabinopyranosyl-beta-D-glucopyranoside; 20-[alpha-L-arabinopyranosyl-(1->6)-beta-D-glucopyranosyloxy]dammar-24-ene-3beta,12-diol; ginsenoside Y; ginsenoside compound Y

MetaCyc CPD-15457; ChEBI 77157

Formed in:
- 2 H2O + ginsenoside Rb2 => 2 D-Glucose + ginsenoside C-Y (rxn42578)
- H2O + ginsenoside C-O => D-Glucose + ginsenoside C-Y (rxn42584)